Pathway figure: Aromatic amino acid biosynthesis and degradation pathways in S
Paper: Metabolic engineering of a tyrosine-overproducing yeast platform using targeted metabolomics. Nicholas D. Gold, et al. Microb Cell Fact. 2015;14:73. PMC4458059, Fig. 1
Text mining of the figure suggests these Homo sapiens genes: TYR, PPY, WDTC1, PAEP, TYRP1, CYP19A1

Caption: Aromatic amino acid biosynthesis and degradation pathways in S. cerevisiae. The native aromatic amino acid biosynthesis and degradation pathways are indicated with solid black arrows. Overexpression of the non-native or engineered enzymes is indicated using blue font, including tyrosine ammonia lyase (TAL) from R. sphaeroides [] and the NAD+-dependent prephenate dehydrogenase (TyrC) from Z. mobilis, the feedback-resistant DAHP synthase Aro4K229L, and the feedback-resistant chorismate mutase Aro7G141S. Native genes that are overexpressed in this study are shown using a green font, while knockout of the first step in the aromatic amino acid degradation pathway, Aro10, is indicated by a ‘prohibited’ symbol. Dotted lines indicate allosteric inhibition by phenylalanine of Aro3 and by tyrosine of Aro4 and Aro7. Boxed metabolites were measured in this study. Metabolite abbreviations: PEP, phosphoenolpyruvate; E4P, erythrose-4-phosphate; DAHP, 3-deoxy-D-arabinoheptulosonate-7-phosphate; DHQ, 3-dehydroquinate; DHS, dehydroshikimate; SHIK, shikimate; S3P, shikimate-3-phosphate; EPSP, 5-enolpyruvyl-shikimate-3-phosphate; CHOR, chorismate; ANTH, anthranilate; TRP, L-tryptophan; IPY, indole pyruvate; IAA, indole acetaldehyde; IAC, indole acetate; TRP-OL, tryptophol; PREPH, prephenate; PPY, phenylpyruvate; PHE, L-phenylalanine; PAA, phenylacetaldehyde; PAC, phenylacetate; PHE-OL, phenylethanol; TYR, L-tyrosine; COU, coumarate; 4HPP, 4-hydroxyphenylpyruvate; 4HPAA, 4-hydroxyphenylacetaldehyde; 4HPAC, 4-hydroxyphenylacetate; TYR-OL, tyrosol
